RHEA:14489: 2',3'-cyclic-nucleotide 3'-phosphodiesterase

Enzyme classification: EC 3.1.4.37, 2',3'-cyclic-nucleotide 3'-phosphodiesterase
Equation: a nucleoside 2',3'-cyclic phosphate + H2O = a nucleoside 2'-phosphate + H(+)
Participants:
- a nucleoside 2',3'-cyclic phosphate [2',3'-cyclic nucleotide(1−)]: CHEBI:66954; formula C5H7O6PR, charge -1; SMILES *[C@@H]1O[C@H](CO)[C@H]2OP(=O)([O-])O[C@H]21
- H2O [water]: CHEBI:15377; formula H2O, charge 0; SMILES O
- a nucleoside 2'-phosphate [ribonucleoside 2'-monophosphate(2−)]: CHEBI:78552; formula C5H8O7PR, charge -2; SMILES *[C@@H]1O[C@H](CO)[C@@H](O)[C@H]1OP(=O)([O-])[O-]
- H(+) [hydron]: CHEBI:15378; formula H, charge 1; SMILES [H+]
Reaction SMILES (left to right): *[C@@H]1O[C@H](CO)[C@H]2OP(=O)([O-])O[C@H]21.[H]O[H]>>*[C@@H]1O[C@H](CO)[C@@H](O)[C@H]1OP(=O)([O-])[O-].[H+]
Status: approved, chemically balanced.
Gene Ontology function: GO:0004113 2',3'-cyclic-nucleotide 3'-phosphodiesterase activity
Cross-references: MetaCyc 3.1.4.37-RXN; KEGG R03422
General form of 4 reaction(s):
- 2',3'-cyclophospho-AMP + H2O = adenosine 2'-phosphate + H(+) (RHEA:37191)
- 2',3'-cyclophospho-GMP + H2O = guanosine 2'-phosphate + H(+) (RHEA:37211)
- 2',3'-cyclophospho-UMP + H2O = uridine 2'-phosphate + H(+) (RHEA:37239)
- 2',3'-cyclophospho-CMP + H2O = cytidine 2'-phosphate + H(+) (RHEA:41956)

Enzymes curated in Swiss-Prot (14 proteins, 14 organisms):
- Bos taurus (Bovine): CNP, Myelin protein CNP (P06623; physiological direction left-to-right; experimental; PMID:6272743)
- Mus musculus (Mouse): Cnp, Myelin protein CNP (P16330; physiological direction left-to-right; experimental; PMID:12590258, PMID:22393399, PMID:23922219, PMID:26563764)
- Rattus norvegicus (Rat): Cnp, Myelin protein CNP (P13233; physiological direction left-to-right; experimental; PMID:11278504, PMID:19357238, PMID:34330062)
- Saccharomyces cerevisiae (strain ATCC 204508 / S288c) (Baker's yeast): CPD1, 2',3'-cyclic-nucleotide 3'-phosphodiesterase (P53314; physiological direction left-to-right; experimental; PMID:10734185, PMID:7929175)
- Candida albicans (strain SC5314 / ATCC MYA-2876) (Yeast): CPD1, 2',3'-cyclic-nucleotide 3'-phosphodiesterase (Q59PZ7)
- Candida glabrata (strain ATCC 2001 / BCRC 20586 / JCM 3761 / NBRC 0622 / NRRL Y-65 / CBS 138) (Yeast) (Nakaseomyces glabratus): CPD1, 2',3'-cyclic-nucleotide 3'-phosphodiesterase (Q6FTX0)
- Debaryomyces hansenii (strain ATCC 36239 / CBS 767 / BCRC 21394 / JCM 1990 / NBRC 0083 / IGC 2968) (Yeast) (Torulaspora hansenii): CPD1, 2',3'-cyclic-nucleotide 3'-phosphodiesterase (Q6BGW3)
- Eremothecium gossypii (strain ATCC 10895 / CBS 109.51 / FGSC 9923 / NRRL Y-1056) (Yeast) (Ashbya gossypii): CPD1, 2',3'-cyclic-nucleotide 3'-phosphodiesterase (Q758H6)
- Homo sapiens (Human): CNP, Myelin protein CNP (P09543; physiological direction left-to-right; by similarity)
- Kluyveromyces lactis (strain ATCC 8585 / CBS 2359 / DSM 70799 / NBRC 1267 / NRRL Y-1140 / WM37) (Yeast) (Candida sphaerica): CPD1, 2',3'-cyclic-nucleotide 3'-phosphodiesterase (Q6CXV0)
- Neurospora crassa (strain ATCC 24698 / 74-OR23-1A / CBS 708.71 / DSM 1257 / FGSC 987): cpd-7, 2',3'-cyclic-nucleotide 3'-phosphodiesterase (Q7S724)
- Parastagonospora nodorum (strain SN15 / ATCC MYA-4574 / FGSC 10173) (Glume blotch fungus) (Phaeosphaeria nodorum): CPD1, 2',3'-cyclic-nucleotide 3'-phosphodiesterase (Q0UME8)
- Pongo abelii (Sumatran orangutan) (Pongo pygmaeus abelii): CNP, Myelin protein CNP (Q5RFD0; physiological direction left-to-right; by similarity)
- Yarrowia lipolytica (strain CLIB 122 / E 150) (Yeast) (Candida lipolytica): CPD1, 2',3'-cyclic-nucleotide 3'-phosphodiesterase (Q6CGD3)

Literature: PMID:10734185, PMID:6272743
